acyl-CoA dehydrogenase
KEGG ortholog K28231
Symbol: scdM2, fadE32
EC: 1.3.99.-

[Reactions catalysed]
- 7-Carboxy-4-methyl-5-oxoheptanoyl-CoA + Acceptor <=> (2E)-7-Carboxy-4-methyl-5-oxohept-2-enoyl-CoA + Reduced acceptor (R13484)

[Pathways]
- Steroid degradation (map00984)
- Microbial metabolism in diverse environments (map01120)

[Genes in model organisms]
- Mycobacterium tuberculosis H37Rv: fadE32
